A compound

[Properties]
* Formula: C2H3O4R

[Reactions]
* Fatty acid + Oxygen <=> this compound (R12771, EC 1.13.11.92)

The compound described above: (2R)-2-Hydroperoxyfatty acid
KEGG compound C22387

[Comment]
* Generic compound in reaction hierarchy
